Reaction: (2E)-geranial + H(+) + NADPH = NADP(+) + (1R,2S,4R)-borneol
Mass and charge balanced.

The same reaction in each source database:
- ModelSEED: NADP + d-Borneol = NADPH + H+ + Geranial

Names: alcohol dehydrogenase [NAD(P)+]; ALCOHOL-DEHYDROGENASE-NADP+-RXN.c.metaexp.CPD-1903_GERANIAL_NADP_NADPH; alcohol dehydrogenase [NAD(P)]; alcohol:NAD(P)+ oxidoreductase; aldehyde reductase (NADPH/NADH); retinal reductase; alcohol dehydrogenase [NAD(P)(+)]
EC numbers: 1.1.1.71 (alcohol dehydrogenase [NAD(P)(+)])
Source identifiers: ModelSEED rxn36016
MetaNetX MNXR181351
